RPGR-RPGRIP1L ciliary trafficking complex
Organism: Homo sapiens
Complex Portal accession: CPX-26795
Also called: RPGR-RPGRIP1L outer segment trafficking complex; RPGR-RPGRIP1L ciliary trafficking scaffold complex
Assembly: Heterodimer

The complex functions at the ciliary transition zone to regulate protein trafficking, maintain ciliary structure, and coordinate signalling pathways essential for cellular homeostasis. Implicated in a variety of ciliopathies. RPGR acts as a guanine-nucleotide releasing factor for RAB8A (P61006) and RAB37 (Q96AX2).

Properties: The complex is formed through interaction between the RPGR-interacting domain (RID) of RPGRIP1L and RPGR’s, RCC1-like beta-propeller domain (RLD).

Gene Ontology: ciliary transition zone (GO:0035869); regulation of protein localization to cilium (GO:1903564); GTPase regulator activity (GO:0030695); scaffold protein binding (GO:0097110)

Components:
- RPGRIP1L (Protein fantom, UniProt Q68CZ1), 1 copy
- RPGR (X-linked retinitis pigmentosa GTPase regulator, UniProt Q92834), 1 copy

Evidence: biological system reconstruction evidence based on paralogy evidence used in manual assertion (ECO:0005546)
References: PMID 24981858, PMID 10958648, PMID 26124960